Reaction: NADPH:ferricytochrome-c2 oxidoreductase
KEGG reaction R00108

## Equation
NADPH + 2 Ferricytochrome c2 <=> NADP+ + 2 Ferrocytochrome c2 + H+

## Compounds
  NADPH (C00005, C21H30N7O17P3)
  NADP+ (C00006, C21H29N7O17P3)
  H+ (C00080, H)
  Ferricytochrome c2 (C00997)
  Ferrocytochrome c2 (C01000)

## Substrate-product pairs
  NADPH / NADP+ (RC00001)

## Enzymes
  NADPH---cytochrome-c2 reductase (EC 1.6.2.5)

## Cross-references
  RHEA: 15240
